IQSEC1 (Homo sapiens): relations recorded in Comparative Toxicogenomics Database
Gene-to-gene relations here were derived automatically, often by joining two papers through a shared chemical. They need not mean that one gene acts on the other.

IQSEC1 has its expression controlled by NOG [PMID 27188386].
IQSEC1 has its state changed by OGA.
IQSEC1 is affected by 2-methylcholine [PMID 21179406]; 4,4'-sulfonyldiphenol [PMID 31601247]; Aflatoxin B2 alpha [PMID 30157460]; FR900359 [PMID 37730182]; N(alpha)-methyl-L-tryptophan [PMID 31054353]; Vitamin E [PMID 19244175]; acrolein [PMID 32699268]; acrylamide [PMID 32763439]; aflatoxin B1 [PMID 27153756, 30157460]; alpha-pinene [PMID 32699268]; aristolochic acid A [PMID 33212167]; benzo[a]pyrene [PMID 20064835, 20106945, 21632981, 22316170, 26238291, 27901495 and 1 more]; benzo[e]pyrene [PMID 30157460]; bisphenol A [PMID 31601247]; bisphenol F [PMID 31601247]; caffeine [PMID 35688186]; cobalt dichloride [PMID 26378417]; copper(II) sulfate [PMID 19549813]; cyclosporin A [PMID 25562108]; diazinon [PMID 22964155]; dicrotophos [PMID 28302478]; dorsomorphin [PMID 27188386]; doxorubicin [PMID 29803840]; enzyme inhibitor [PMID 23301498]; fulvestrant [PMID 31601247].
IQSEC1 is affected by ivermectin [PMID 32959892]; methapyrilene [PMID 30157460]; methyl methanesulfonate [PMID 23649840]; nickel dichloride [PMID 26378417]; ozone [PMID 32699268, 35430440]; paracetamol [PMID 21420995]; phenylmercury acetate [PMID 26272509, 27188386]; sodium arsenite [PMID 30528433]; sunitinib [PMID 31533062]; valproic acid [PMID 25979313, 29154799]; volatile organic compound [PMID 32699268].